Pathway figure: Regulation of the NLRP3 inflammasome activation by the ubiquitin-proteasome system
Paper: Deubiquitinases: Novel Therapeutic Targets in Immune Surveillance?. Gloria Lopez-Castejon, et al. Mediators Inflamm. 2016;2016:3481371. PMC5002299, F3
Possible Homo sapiens genes, matched automatically to the figure's text: TRAF3, TRAF6, NLRP3, BRCC3, IL16

Caption: Regulation of the NLRP3 inflammasome activation by the ubiquitin-proteasome system. Assembly of the NLRP3 inflammasome complex occurs in response to a wide variety of danger signals including ATP, bacterial toxins, or particulate matter such as monosodium urate crystals. The ubiquitin ligases MARCH7 and SCFBXL2 add K48-linked poly-Ub chains to NLRP3 as a mean to control its levels by proteasomal degradation. cIAPs on the contrary add K63 poly-Ub chains to NLRP3 and caspase-1, contributing to the assembly of the complex. A20 also acts as a negative regulator of this complex. However, BRCC3 can deubiquitinate NLRP3, allowing it to form the complex and acting as a positive regulator of this pathway. TRAF3, TRAF6, and LUBAC also ubiquitinate ASC by K63 or M1 poly-Ub chains and this contributes to complex assembly. How other DUBs contribute to the assembly of the NLRP3 complex still remains unknown.
